Regulon: XylR regulon
Organism: Bacteroides cellulosilyticus DSM 14838
Source: RegPrecise 3
Regulator type: Transcription factor
Regulation mode: repressor
Size: 5 genes in 2 operons
Method: comparative genomics reconstruction; positions are relative to the first gene's start codon
Biological process: Xylose utilization
Effector: Xylose
Regulator family: NrtR
Regulator locus tag: BACCELL_04758
Regulog: XylR - Bacteroidaceae

Regulated operons:
- tkt. Site: CTTATTGTATTTTAAACAAGAAG at -161 (score 5.9). Genes: tkt (BACCELL_05612): Transketolase (EC 2.2.1.1).
- xylR-xylB-xylA-xylE. Sites: CTTATTGTACTTCCTACAATTAC at -200 (score 5.6); CATATTGTACTTTCAACGATAAG at -152 (score 5.7); GATATTGTAAAATGTACGATATC at -119 (score 5.8). Genes: xylR (BACCELL_04758): Predicted regulator of xylose utilization, NrtR family; xylB (BACCELL_04759): Xylulose kinase (EC 2.7.1.17); xylA (BACCELL_04760): Xylose isomerase (EC 5.3.1.5); xylE (BACCELL_04761): D-xylose proton-symporter XylE.
